CNBP: innate immunity interactions
Curated in InnateDB. Organism: Homo sapiens.

- BMI1 interacts with CNBP (physical association). coimmunoprecipitation, epithelial cell, prostate gland, PMID 24457600; affinity chromatography technology, PMID 24457600
- EGR1 interacts with CNBP (physical association; CNBP dna). chromatin immunoprecipitation assay, monocyte, peripheral blood, PMID 19374776
- EZH2 interacts with CNBP (physical association). anti bait coimmunoprecipitation, epithelial cell, prostate gland, PMID 24457600; affinity chromatography technology, PMID 24457600
- RNF2 interacts with CNBP (physical association). anti bait coimmunoprecipitation, epithelial cell, prostate gland, PMID 24457600; coimmunoprecipitation, epithelial cell, prostate gland, PMID 24457600; affinity chromatography technology, PMID 24457600
- SUZ12 interacts with CNBP (physical association). anti bait coimmunoprecipitation, epithelial cell, prostate gland, PMID 24457600; affinity chromatography technology, PMID 24457600